Cannabinoids (part 1 of 2)
Homo sapiens, Comparative Toxicogenomics Database, MeSH D002186

Cannabinoids results in increased expression of mRNA:
- APOL2, FDFT1, GCC1, SCARB1, SEMA3B (PMID 17205118)

Cannabinoids results in decreased expression of mRNA:
- CALM1, CALM2, CAMK2B (PMID 17205118)

Interactions in context:
- [Cannabinoids results in increased abundance of 11-nor-delta(9)-tetrahydrocannabinol-9-carboxylic acid] which affects the methylation of ABL1 gene (PMID 30521419)
- [Cannabinoids results in increased abundance of 11-nor-delta(9)-tetrahydrocannabinol-9-carboxylic acid] which affects the methylation of ADARB2 gene (PMID 30521419)
- [Cannabinoids results in increased abundance of 11-nor-delta(9)-tetrahydrocannabinol-9-carboxylic acid] which affects the methylation of ADCY6 gene (PMID 30521419)
- [Cannabinoids results in increased abundance of 11-nor-delta(9)-tetrahydrocannabinol-9-carboxylic acid] which affects the methylation of ADCY9 gene (PMID 30521419)
- [Cannabinoids results in increased abundance of 11-nor-delta(9)-tetrahydrocannabinol-9-carboxylic acid] which results in decreased methylation of AHRR gene (PMID 30521419)
- [Plant Extracts results in increased abundance of Cannabinoids] inhibits the reaction [TNF protein results in decreased expression of AIMP1 mRNA] (PMID 31250491)
- [Cannabinoids results in increased abundance of 11-nor-delta(9)-tetrahydrocannabinol-9-carboxylic acid] which affects the methylation of AKT1 gene (PMID 30521419)
- [Cannabinoids results in increased abundance of 11-nor-delta(9)-tetrahydrocannabinol-9-carboxylic acid] which affects the methylation of AMOTL1 gene (PMID 30521419)
- [Cannabinoids results in increased abundance of 11-nor-delta(9)-tetrahydrocannabinol-9-carboxylic acid] which affects the methylation of APC2 gene (PMID 30521419)
- [Cannabinoids results in increased abundance of 11-nor-delta(9)-tetrahydrocannabinol-9-carboxylic acid] which affects the methylation of ARHGAP35 gene (PMID 30521419)
- [Cannabinoids results in increased abundance of 11-nor-delta(9)-tetrahydrocannabinol-9-carboxylic acid] which affects the methylation of AXIN1 gene (PMID 30521419)
- [Cannabinoids results in increased abundance of 11-nor-delta(9)-tetrahydrocannabinol-9-carboxylic acid] which affects the methylation of BCAS4 gene (PMID 30521419)
- [Cannabinoids results in increased abundance of 11-nor-delta(9)-tetrahydrocannabinol-9-carboxylic acid] which affects the methylation of BCL2L1 gene (PMID 30521419)
- [Cannabinoids results in increased abundance of 11-nor-delta(9)-tetrahydrocannabinol-9-carboxylic acid] which affects the methylation of BCR gene (PMID 30521419)
- [Plant Extracts results in increased abundance of Cannabinoids] inhibits the reaction [TNF protein results in increased expression of BMP2 mRNA] (PMID 31250491)
- [Cannabinoids results in increased abundance of 11-nor-delta(9)-tetrahydrocannabinol-9-carboxylic acid] which affects the methylation of BMP6 gene (PMID 30521419)
- [Cannabinoids results in increased abundance of 11-nor-delta(9)-tetrahydrocannabinol-9-carboxylic acid] which affects the methylation of BMP7 gene (PMID 30521419)
- [Cannabinoids results in increased abundance of 11-nor-delta(9)-tetrahydrocannabinol-9-carboxylic acid] which affects the methylation of BRAF gene (PMID 30521419)
- [Plant Extracts results in increased abundance of Cannabinoids] inhibits the reaction [TNF protein results in decreased expression of C5 mRNA] (PMID 31250491)
- [Cannabinoids results in increased abundance of 11-nor-delta(9)-tetrahydrocannabinol-9-carboxylic acid] which affects the methylation of CACNA1A gene (PMID 30521419)
- [Cannabinoids results in increased abundance of 11-nor-delta(9)-tetrahydrocannabinol-9-carboxylic acid] which affects the methylation of CACNA1B gene (PMID 30521419)
- [Cannabinoids results in increased abundance of 11-nor-delta(9)-tetrahydrocannabinol-9-carboxylic acid] which affects the methylation of CACNA1C gene (PMID 30521419)
- [Cannabinoids results in increased abundance of 11-nor-delta(9)-tetrahydrocannabinol-9-carboxylic acid] which affects the methylation of CACNA1H gene (PMID 30521419)
- [Cannabinoids results in increased abundance of 11-nor-delta(9)-tetrahydrocannabinol-9-carboxylic acid] which affects the methylation of CACNA1I gene (PMID 30521419)
- [Cannabinoids results in increased abundance of 11-nor-delta(9)-tetrahydrocannabinol-9-carboxylic acid] which affects the methylation of CACNA2D1 gene (PMID 30521419)
- [Cannabinoids results in increased abundance of 11-nor-delta(9)-tetrahydrocannabinol-9-carboxylic acid] which affects the methylation of CACNG3 gene (PMID 30521419)
- [Cannabinoids results in increased abundance of 11-nor-delta(9)-tetrahydrocannabinol-9-carboxylic acid] which affects the methylation of CACNG6 gene (PMID 30521419)
- [Cannabinoids results in increased abundance of 11-nor-delta(9)-tetrahydrocannabinol-9-carboxylic acid] which affects the methylation of CACNG8 gene (PMID 30521419)
- [Cannabinoids results in increased abundance of 11-nor-delta(9)-tetrahydrocannabinol-9-carboxylic acid] which affects the methylation of CAMTA1 gene (PMID 30521419)
- [Cannabinoids results in increased abundance of 11-nor-delta(9)-tetrahydrocannabinol-9-carboxylic acid] which affects the methylation of CCDC6 gene (PMID 30521419)
- [Plant Extracts results in increased abundance of Cannabinoids] inhibits the reaction [TNF protein results in increased expression of CCL1 mRNA] (PMID 31250491)
- [Plant Extracts results in increased abundance of Cannabinoids] inhibits the reaction [TNF protein results in increased expression of CCL17 mRNA] (PMID 31250491)
- [Plant Extracts results in increased abundance of Cannabinoids] inhibits the reaction [TNF protein results in increased expression of CCL2 mRNA] (PMID 31250491)
- [Plant Extracts results in increased abundance of Cannabinoids] inhibits the reaction [TNF protein results in increased expression of CCL20 mRNA] (PMID 31250491)
- [Plant Extracts results in increased abundance of Cannabinoids] inhibits the reaction [TNF protein results in increased expression of CCL22 mRNA] (PMID 31250491)
- [Plant Extracts results in increased abundance of Cannabinoids] inhibits the reaction [TNF protein results in decreased expression of CCL26 mRNA] (PMID 31250491)
- [Plant Extracts results in increased abundance of Cannabinoids] inhibits the reaction [TNF protein results in increased expression of CCL5 mRNA] (PMID 31250491)
- [Plant Extracts results in increased abundance of Cannabinoids] inhibits the reaction [TNF protein results in increased expression of CCL7 mRNA] (PMID 31250491)
- [Plant Extracts results in increased abundance of Cannabinoids] inhibits the reaction [TNF protein results in decreased expression of CCR1 mRNA] (PMID 31250491)
- [Plant Extracts results in increased abundance of Cannabinoids] inhibits the reaction [TNF protein results in decreased expression of CCR3 mRNA] (PMID 31250491)
- [Plant Extracts results in increased abundance of Cannabinoids] inhibits the reaction [TNF protein results in decreased expression of CCR6 mRNA] (PMID 31250491)
- [Cannabinoids results in increased abundance of 11-nor-delta(9)-tetrahydrocannabinol-9-carboxylic acid] which affects the methylation of CDC25B gene (PMID 30521419)
- [Plant Extracts results in increased abundance of Cannabinoids] inhibits the reaction [TNF protein results in increased expression of CDH1 mRNA] (PMID 31250491)
- [Cannabinoids results in increased abundance of 11-nor-delta(9)-tetrahydrocannabinol-9-carboxylic acid] which affects the methylation of CDH4 gene (PMID 30521419)
- [Cannabinoids results in increased abundance of 11-nor-delta(9)-tetrahydrocannabinol-9-carboxylic acid] which affects the methylation of CEL gene (PMID 30521419)
- CES1 protein results in increased metabolism of Cannabinoids analog (PMID 35788413)
- CES2 protein results in increased metabolism of Cannabinoids analog (PMID 35788413)
- [Cannabinoids results in increased abundance of 11-nor-delta(9)-tetrahydrocannabinol-9-carboxylic acid] which affects the methylation of CIITA gene (PMID 30521419)
- [Cannabinoids results in increased abundance of 11-nor-delta(9)-tetrahydrocannabinol-9-carboxylic acid] which affects the methylation of CIMAP1D gene (PMID 30521419)
- [Cannabinoids results in increased abundance of 11-nor-delta(9)-tetrahydrocannabinol-9-carboxylic acid] which affects the methylation of CLDN14 gene (PMID 30521419)
- [Plant Extracts results in increased abundance of Cannabinoids] inhibits the reaction [TNF protein results in decreased expression of COL14A1 mRNA] (PMID 31250491)
- [Cannabinoids results in increased abundance of 11-nor-delta(9)-tetrahydrocannabinol-9-carboxylic acid] which results in decreased methylation of COL18A1 gene (PMID 30521419)
- [Cannabinoids results in increased abundance of 11-nor-delta(9)-tetrahydrocannabinol-9-carboxylic acid] which affects the methylation of COL27A1 gene (PMID 30521419)
- [Plant Extracts results in increased abundance of Cannabinoids] inhibits the reaction [TNF protein results in increased expression of COL4A1 mRNA] (PMID 31250491)
- [Plant Extracts results in increased abundance of Cannabinoids] inhibits the reaction [TNF protein results in decreased expression of COL4A3 mRNA] (PMID 31250491)
- [Cannabinoids results in increased abundance of 11-nor-delta(9)-tetrahydrocannabinol-9-carboxylic acid] which affects the methylation of CRK gene (PMID 30521419)
- [Cannabinoids results in increased abundance of 11-nor-delta(9)-tetrahydrocannabinol-9-carboxylic acid] which affects the methylation of CRTC1 gene (PMID 30521419)
- [Plant Extracts results in increased abundance of Cannabinoids] inhibits the reaction [TNF protein results in increased expression of CSF1 mRNA] (PMID 31250491)
- [Plant Extracts results in increased abundance of Cannabinoids] inhibits the reaction [TNF protein results in increased expression of CSF2 mRNA] (PMID 31250491)
- [Plant Extracts results in increased abundance of Cannabinoids] inhibits the reaction [TNF protein results in increased expression of CSF3 mRNA] (PMID 31250491)
- [Cannabinoids results in increased abundance of 11-nor-delta(9)-tetrahydrocannabinol-9-carboxylic acid] which results in increased methylation of CSNK1E gene (PMID 30521419)
- [Cannabinoids results in increased abundance of 11-nor-delta(9)-tetrahydrocannabinol-9-carboxylic acid] which affects the methylation of CTBP1 gene (PMID 30521419)
- [Cannabinoids results in increased abundance of 11-nor-delta(9)-tetrahydrocannabinol-9-carboxylic acid] which affects the methylation of CTBP2 gene (PMID 30521419)
- [Cannabinoids results in increased abundance of 11-nor-delta(9)-tetrahydrocannabinol-9-carboxylic acid] which affects the methylation of CTNNA2 gene (PMID 30521419)
- [Cannabinoids results in increased abundance of 11-nor-delta(9)-tetrahydrocannabinol-9-carboxylic acid] which affects the methylation of CUL2 gene (PMID 30521419)
- [Plant Extracts results in increased abundance of Cannabinoids] inhibits the reaction [TNF protein results in increased expression of CX3CL1 mRNA] (PMID 31250491)
- [Plant Extracts results in increased abundance of Cannabinoids] inhibits the reaction [TNF protein results in increased expression of CXCL1 mRNA] (PMID 31250491)
- [Plant Extracts results in increased abundance of Cannabinoids] inhibits the reaction [TNF protein results in increased expression of CXCL10 mRNA] (PMID 31250491)
- [Plant Extracts results in increased abundance of Cannabinoids] inhibits the reaction [TNF protein results in increased expression of CXCL11 mRNA] (PMID 31250491)
- [Plant Extracts results in increased abundance of Cannabinoids] inhibits the reaction [TNF protein results in increased expression of CXCL2 mRNA] (PMID 31250491)
- [Plant Extracts results in increased abundance of Cannabinoids] inhibits the reaction [TNF protein results in increased expression of CXCL3 mRNA] (PMID 31250491)
- [Plant Extracts results in increased abundance of Cannabinoids] inhibits the reaction [TNF protein results in increased expression of CXCL5 mRNA] (PMID 31250491)
- [Plant Extracts results in increased abundance of Cannabinoids] inhibits the reaction [TNF protein results in increased expression of CXCL6 mRNA] (PMID 31250491)
- [Plant Extracts results in increased abundance of Cannabinoids] inhibits the reaction [TNF protein results in increased expression of CXCL8 mRNA] (PMID 31250491)
- [Plant Extracts results in increased abundance of Cannabinoids] inhibits the reaction [TNF protein results in increased secretion of CXCL8 protein] (PMID 31250491)
- [Plant Extracts results in increased abundance of Cannabinoids] inhibits the reaction [TNF protein results in increased expression of CXCL9 mRNA] (PMID 31250491)
- [Plant Extracts results in increased abundance of Cannabinoids] inhibits the reaction [TNF protein results in decreased expression of CXCR2 mRNA] (PMID 31250491)
- [Cannabinoids results in increased abundance of 11-nor-delta(9)-tetrahydrocannabinol-9-carboxylic acid] which affects the methylation of DAPK1 gene (PMID 30521419)
- [Cannabinoids results in increased abundance of 11-nor-delta(9)-tetrahydrocannabinol-9-carboxylic acid] which affects the methylation of DCC gene (PMID 30521419)
- [Cannabinoids results in increased abundance of 11-nor-delta(9)-tetrahydrocannabinol-9-carboxylic acid] which affects the methylation of DLG2 gene (PMID 30521419)
- [Cannabinoids results in increased abundance of 11-nor-delta(9)-tetrahydrocannabinol-9-carboxylic acid] which affects the methylation of DLGAP2 gene (PMID 30521419)
- [Cannabinoids results in increased abundance of 11-nor-delta(9)-tetrahydrocannabinol-9-carboxylic acid] which affects the methylation of DVL1 gene (PMID 30521419)
- [Cannabinoids results in increased abundance of 11-nor-delta(9)-tetrahydrocannabinol-9-carboxylic acid] which affects the methylation of DVL3 gene (PMID 30521419)
- [Plant Extracts results in increased abundance of Cannabinoids] inhibits the reaction [TNF protein results in increased expression of EGF mRNA] (PMID 31250491)
- [Plant Extracts results in increased abundance of Cannabinoids] inhibits the reaction [TNF protein results in increased expression of EGFR mRNA] (PMID 31250491)
- [Cannabinoids results in increased abundance of 11-nor-delta(9)-tetrahydrocannabinol-9-carboxylic acid] which affects the methylation of ELFN1 gene (PMID 30521419)
- [Cannabinoids results in increased abundance of 11-nor-delta(9)-tetrahydrocannabinol-9-carboxylic acid] which affects the methylation of EPAS1 gene (PMID 30521419)
- [Cannabinoids results in increased abundance of 11-nor-delta(9)-tetrahydrocannabinol-9-carboxylic acid] which affects the methylation of EPB41 gene (PMID 30521419)
- [Cannabinoids results in increased abundance of 11-nor-delta(9)-tetrahydrocannabinol-9-carboxylic acid] which affects the methylation of EPPK1 gene (PMID 30521419)
- [Cannabinoids results in increased abundance of 11-nor-delta(9)-tetrahydrocannabinol-9-carboxylic acid] which affects the methylation of EXOC3 gene (PMID 30521419)
- [Cannabinoids results in increased abundance of 11-nor-delta(9)-tetrahydrocannabinol-9-carboxylic acid] which affects the methylation of F11-AS1 gene (PMID 30521419)
- [Plant Extracts results in increased abundance of Cannabinoids] inhibits the reaction [TNF protein results in increased expression of F3 mRNA] (PMID 31250491)
- [Cannabinoids results in increased abundance of 11-nor-delta(9)-tetrahydrocannabinol-9-carboxylic acid] which affects the methylation of FCGR2A gene (PMID 30521419)
- [Cannabinoids results in increased abundance of 11-nor-delta(9)-tetrahydrocannabinol-9-carboxylic acid] which affects the methylation of FGF12 gene (PMID 30521419)
- [Cannabinoids results in increased abundance of 11-nor-delta(9)-tetrahydrocannabinol-9-carboxylic acid] which affects the methylation of FGF18 gene (PMID 30521419)
- [Plant Extracts results in increased abundance of Cannabinoids] inhibits the reaction [TNF protein results in increased expression of FGF2 mRNA] (PMID 31250491)
- [Cannabinoids results in increased abundance of 11-nor-delta(9)-tetrahydrocannabinol-9-carboxylic acid] which affects the methylation of FGF21 gene (PMID 30521419)
- [Cannabinoids results in increased abundance of 11-nor-delta(9)-tetrahydrocannabinol-9-carboxylic acid] which affects the methylation of FGF22 gene (PMID 30521419)
- [Cannabinoids results in increased abundance of 11-nor-delta(9)-tetrahydrocannabinol-9-carboxylic acid] which affects the methylation of FGF6 gene (PMID 30521419)
- [Plant Extracts results in increased abundance of Cannabinoids] inhibits the reaction [TNF protein results in increased expression of FGF7 mRNA] (PMID 31250491)
- [Cannabinoids results in increased abundance of 11-nor-delta(9)-tetrahydrocannabinol-9-carboxylic acid] which affects the methylation of FH gene (PMID 30521419)
- [Cannabinoids results in increased abundance of 11-nor-delta(9)-tetrahydrocannabinol-9-carboxylic acid] which affects the methylation of FLT3LG gene (PMID 30521419)
- [Cannabinoids results in increased abundance of 11-nor-delta(9)-tetrahydrocannabinol-9-carboxylic acid] which affects the methylation of FOXK2 gene (PMID 30521419)
- [Cannabinoids results in increased abundance of 11-nor-delta(9)-tetrahydrocannabinol-9-carboxylic acid] which affects the methylation of FRMD6 gene (PMID 30521419)
- [Cannabinoids results in increased abundance of 11-nor-delta(9)-tetrahydrocannabinol-9-carboxylic acid] which affects the methylation of GAS6 gene (PMID 30521419)
- [Cannabinoids results in increased abundance of 11-nor-delta(9)-tetrahydrocannabinol-9-carboxylic acid] which affects the methylation of GAS6-AS1 gene (PMID 30521419)
- [Cannabinoids results in increased abundance of 11-nor-delta(9)-tetrahydrocannabinol-9-carboxylic acid] which affects the methylation of GDF5 gene (PMID 30521419)
- [Cannabinoids results in increased abundance of 11-nor-delta(9)-tetrahydrocannabinol-9-carboxylic acid] which affects the methylation of GDF6 gene (PMID 30521419)
- [Cannabinoids results in increased abundance of 11-nor-delta(9)-tetrahydrocannabinol-9-carboxylic acid] which affects the methylation of GLI2 gene (PMID 30521419)
- [Cannabinoids results in increased abundance of 11-nor-delta(9)-tetrahydrocannabinol-9-carboxylic acid] which affects the methylation of GLUL gene (PMID 30521419)
- [Cannabinoids results in increased abundance of 11-nor-delta(9)-tetrahydrocannabinol-9-carboxylic acid] which affects the methylation of GNA11 gene (PMID 30521419)
- [Cannabinoids results in increased abundance of 11-nor-delta(9)-tetrahydrocannabinol-9-carboxylic acid] which affects the methylation of GNAI1 gene (PMID 30521419)
- [Cannabinoids results in increased abundance of 11-nor-delta(9)-tetrahydrocannabinol-9-carboxylic acid] which affects the methylation of GNAI2 gene (PMID 30521419)
- [Cannabinoids results in increased abundance of 11-nor-delta(9)-tetrahydrocannabinol-9-carboxylic acid] which affects the methylation of GNAS gene (PMID 30521419)
- [Cannabinoids results in increased abundance of 11-nor-delta(9)-tetrahydrocannabinol-9-carboxylic acid] which affects the methylation of GNB2 gene (PMID 30521419)
- [Cannabinoids results in increased abundance of 11-nor-delta(9)-tetrahydrocannabinol-9-carboxylic acid] which affects the methylation of GNG7 gene (PMID 30521419)
- [Cannabinoids results in increased abundance of 11-nor-delta(9)-tetrahydrocannabinol-9-carboxylic acid] which affects the methylation of GP6 gene (PMID 30521419)
- [Cannabinoids results in increased abundance of 11-nor-delta(9)-tetrahydrocannabinol-9-carboxylic acid] which affects the methylation of GRIA3 gene (PMID 30521419)
- [Cannabinoids results in increased abundance of 11-nor-delta(9)-tetrahydrocannabinol-9-carboxylic acid] which affects the methylation of GRIK4 gene (PMID 30521419)
- [Cannabinoids results in increased abundance of 11-nor-delta(9)-tetrahydrocannabinol-9-carboxylic acid] which affects the methylation of GRIN1 gene (PMID 30521419)
- [Cannabinoids results in increased abundance of 11-nor-delta(9)-tetrahydrocannabinol-9-carboxylic acid] which affects the methylation of GRIN2A gene (PMID 30521419)
- [Cannabinoids results in increased abundance of 11-nor-delta(9)-tetrahydrocannabinol-9-carboxylic acid] which affects the methylation of GRIN3A gene (PMID 30521419)
- [Cannabinoids results in increased abundance of 11-nor-delta(9)-tetrahydrocannabinol-9-carboxylic acid] which affects the methylation of GRM4 gene (PMID 30521419)
- [Plant Extracts results in increased abundance of Cannabinoids] inhibits the reaction [TNF protein results in increased expression of HBEGF mRNA] (PMID 31250491)
- [Cannabinoids results in increased abundance of 11-nor-delta(9)-tetrahydrocannabinol-9-carboxylic acid] which affects the methylation of HSPA2 gene (PMID 30521419)
- [Plant Extracts results in increased abundance of Cannabinoids] inhibits the reaction [TNF protein results in increased expression of IL17C mRNA] (PMID 31250491)
- [Plant Extracts results in increased abundance of Cannabinoids] inhibits the reaction [TNF protein results in increased expression of IL1A mRNA] (PMID 31250491)
- [Plant Extracts results in increased abundance of Cannabinoids] inhibits the reaction [TNF protein results in increased expression of IL1B mRNA] (PMID 31250491)
- [Cannabinoids results in increased abundance of 11-nor-delta(9)-tetrahydrocannabinol-9-carboxylic acid] which affects the methylation of IL1R1 gene (PMID 30521419)
- [Plant Extracts results in increased abundance of Cannabinoids] inhibits the reaction [TNF protein results in decreased expression of IL1R1 mRNA] (PMID 31250491)
- [Plant Extracts results in increased abundance of Cannabinoids] inhibits the reaction [TNF protein results in increased expression of IL1RN mRNA] (PMID 31250491)
- [Plant Extracts results in increased abundance of Cannabinoids] inhibits the reaction [TNF protein results in increased expression of IL33 mRNA] (PMID 31250491)
- [Plant Extracts results in increased abundance of Cannabinoids] inhibits the reaction [TNF protein results in decreased expression of IL5 mRNA] (PMID 31250491)
- [Plant Extracts results in increased abundance of Cannabinoids] inhibits the reaction [TNF protein results in increased expression of IL6 mRNA] (PMID 31250491)
- [Plant Extracts results in increased abundance of Cannabinoids] inhibits the reaction [TNF protein results in increased expression of IL7 mRNA] (PMID 31250491)
- [Plant Extracts results in increased abundance of Cannabinoids] inhibits the reaction [TNF protein results in increased expression of ITGA1 mRNA] (PMID 31250491)
